# BAX
Organism: Homo sapiens

Complexes listed under this subunit:
1. BAX x2, MCL1 x2 [PDB; PDB:3pk1]
2. BAX x2, BAK1 x2 [PDB; PDB:8sry, PDB:8srx]
3. BID, BAX [PDB; PDB:4bd2, PDB:4zig, PDB:4zii]
4. BCL2L11, BAX [PDB; PDB:4zih, PDB:2k7w, PDB:4zif, PDB:4zie]
5. BAX-BAK-IRE1alpha complex: ERN1, BAX, BAK1, ERN2 [Compleat; PMID 16645094]
6. BAX homo-oligomer complex: BAX x2 [CORUM, ComplexPortal, PDB; PMID 14634621, 15757910, 14755292, 15735709; PDB:4s0o, PDB:4bdu, PDB:8svk, PDB:6l95, PDB:4bd7, PDB:8spf, PDB:8spz, PDB:8spe]